Insulin signaling pathway and the shortlisted key mRNA markers
Circulating hsa-miR-320a and its regulatory network in type 1 diabetes mellitus. Rasheeba Nizam, et al. Front Immunol. 2024;15(NA). PMC11502356, F6

Overview of insulin signaling pathway and the shortlisted key mRNA markers. Insulin receptor stimulates CAV1 and triggers a series of phosphorylation events activating IRS/PI3K/AKT pathway leading to increased GLUT4 translocation, inhibition of glycogen synthesis, increased myogenic growth transformation, and increased apoptosis. TGFB also appears to significantly contribute to IRS/PI3K/AKT pathway influencing cell proliferation, differentiation, and growth. TL4R, cytokines and antigen specific responses lead to activation of STAT3 resulting in the translation of PRDM1 to BLIMP1 protein. Arrow indicates the direction of gene regulation

Automatic matches of the figure's words to Homo sapiens gene names (unchecked): STAT3, SRC, ATM, PTEN, TLR4, IRF4, PRDM1, MDM2, MTOR, MYC, GSK3B, BCL2, FOXO1
